A molecular map in Homo sapiens.

Interactions:
- LXA4 [secreted] activates FPR2 [neutrophil] (PMID 24709704)
- FPR2 [neutrophil] may inhibit NFKB [neutrophil] (PMID 24709704)
- FPR2 [neutrophil] may inhibit MPO [neutrophil] (PMID 24709704)
- NFKB [neutrophil] inhibits apoptotic process [neutrophil] (PMID 23508943)
- MPO [neutrophil] => MPO [secreted] (transport; PMID 23508943)
- MPO [secreted] activates MAC1 [neutrophil] (PMID 23508943)
- MAC1 [neutrophil] activates ERK [neutrophil] (PMID 23508943)
- MAC1 [neutrophil] activates NOX [neutrophil] (PMID 23508943)
- MAC1 [neutrophil] activates PI3K [neutrophil] (PMID 23508943)
- MAC1 [neutrophil] activates MPO [neutrophil] (PMID 23508943)
- ERK [neutrophil] activates MCL1 [neutrophil] (PMID 24709704)
- ERK [neutrophil] inhibits CASP8 [neutrophil] (PMID 23508943)
- MCL1 [neutrophil] inhibits apoptotic process [neutrophil] (PMID 23508943)
- MCL1 [neutrophil] inhibits BAX [mitochondria] (PMID 23508943)
- CYCS [mitochondria] => CYCS [neutrophil] (transport; catalysed by BAX [mitochondria]; PMID 27100893)
- DIABLO [mitochondria] => DIABLO [neutrophil] (transport; catalysed by BAX [mitochondria]; PMID 27100893)
- DIABLO [neutrophil] inhibits IAPs (XIAP, BIRC2, BIRC3, BIRC7, BIRC5) [neutrophil] (PMID 27100893)
- IAPs (XIAP, BIRC2, BIRC3, BIRC7, BIRC5) [neutrophil] inhibits CASP3 [neutrophil] (PMID 27100893)
- CASP3 [neutrophil] inhibits DFFA [neutrophil] (PMID 27100893)
- CASP3 [neutrophil] inhibits PARPs (PARP1) [neutrophil] (PMID 27100893)
- DFFA [neutrophil] inhibits CAD [neutrophil] (PMID 27100893)
- CAD [neutrophil] activates site of dna damage [nucleus]
- site of dna damage [nucleus] activates apoptotic process [nucleus] (PMID 27100893)
- site of dna damage [nucleus] activates TP53 [nucleus] (PMID 27100893)
- TP53 [nucleus] activates BAX [mitochondria] (PMID 27100893)
- TP53 [nucleus] activates apoptotic process [nucleus] (PMID 27100893)
- PARPs (PARP1) [neutrophil] inhibits site of dna damage [nucleus]
- CASP8 [neutrophil] activates BID [neutrophil] (PMID 27100893)
- CASP8 [neutrophil] activates CASP3 [neutrophil] (PMID 27100893)
- BID [neutrophil] activates BAX [mitochondria] (PMID 27100893)
- NOX [neutrophil] activates ROS [neutrophil] (PMID 23508943)
- ROS [neutrophil] activates destruction of pathogens [neutrophil] (PMID 23508943)
- ROS [neutrophil] activates LYN [neutrophil] (PMID 27100893)
- ROS [neutrophil] inhibits ERK [neutrophil] (PMID 23508943)
- ROS [neutrophil] activates CASP8 [neutrophil]
- LYN [neutrophil] activates INPP5D [neutrophil] (PMID 23508943)
- INPP5D [neutrophil] inhibits AKT [neutrophil] (PMID 23508943)
- AKT [neutrophil] activates MCL1 [neutrophil] (PMID 23508943)
- PI3K [neutrophil] activates AKT [neutrophil] (PMID 23508943)
- EGF activates EGFR [neutrophil] (PMID 27775071)
- EGFR [neutrophil] activates PLC [neutrophil] (PMID 27775071)
- EGFR [neutrophil] activates ERK [neutrophil] (PMID 27775071)
- PIP2 [neutrophil] => DAG [neutrophil] (catalysed by PLC [neutrophil]; PMID 27100893)
- PIP2 [neutrophil] => IP3 [neutrophil] (catalysed by PLC [neutrophil]; PMID 27100893)
- IP3 [neutrophil] activates ITPR1_open [endoplasmicreticulum] (PMID 27100893)
- Ca2+ [endoplasmicreticulum] => Ca2+ [neutrophil] (transport; catalysed by ITPR1_open [endoplasmicreticulum]; PMID 27100893)
- Ca2+ [neutrophil] activates Calcineurin [neutrophil] (PMID 27100893)
- Calcineurin [neutrophil] activates NFAT (NFATC1, NFATC2, NFATC3, NFATC4, NFAT5) [neutrophil] (PMID 27100893)
- NFAT (NFATC1, NFATC2, NFATC3, NFATC4, NFAT5) [neutrophil] => NFAT (NFATC1, NFATC2, NFATC3, NFATC4, NFAT5) [nucleus] (transport; PMID 27100893)
- NFAT (NFATC1, NFATC2, NFATC3, NFATC4, NFAT5) [nucleus] activates CFLAR [nucleus] (PMID 27100893)
- NFAT (NFATC1, NFATC2, NFATC3, NFATC4, NFAT5) [nucleus] activates BCL2 [nucleus] (PMID 27100893)
- CFLAR [nucleus] => CFLAR [neutrophil] (transport; PMID 27100893)
- CFLAR [neutrophil] inhibits CASP8 [neutrophil] (PMID 27100893)
- BCL2 [nucleus] => BCL2 [neutrophil] (transport; PMID 27100893)
- BCL2 [neutrophil] inhibits BAX [mitochondria] (PMID 27100893)
- RvE1 [secreted] activates BLT1 [neutrophil] (PMID 24709704)
- BLT1 [neutrophil] may inhibit MCL1 [neutrophil] (PMID 24709704)
- FASLG [immunecell] activates FAS [neutrophil] (PMID 19141537)
- FAS [neutrophil] activates FADD [neutrophil] (PMID 29038621)
- FADD [neutrophil] activates CASP8 [neutrophil] (PMID 29038621)
- FADD [neutrophil] activates NOX [neutrophil] (PMID 23508943)
- TNF [immunecell] => TNF [secreted] (transport; PMID 27100893)
- TNF [secreted] activates TNFRSF1A [neutrophil] (PMID 19366914)
- TNFRSF1A [neutrophil] activates TRADD [neutrophil] (PMID 28213794)
- TRADD [neutrophil] activates FADD [neutrophil] (PMID 19366914)
- PAMP Receptor [neutrophil] activates NFKB [neutrophil] (PMID 27100893)
- GSS [neutrophil] inhibits ROS [neutrophil] (PMID 23508943)
- CASP9:APAF [neutrophil] activates CASP3 [neutrophil] (PMID 27100893)
- Fibrinogen activates MAC1 [neutrophil]

Genes: TNF, NFATC1, NFATC2, NFATC3, NFATC4, NFAT5, EGF, ITGB2, TNFRSF1A, FADD, CASP8, CASP3, CYCS, BAX, BCL2, BID, DFFA, CAD, CASP9, APAF1, DIABLO, TRADD, TP53, HSPG2, CFLAR, REL, NFKB1, MCL1, AKT1, GSS, LYN, INPP5D, MPO, PARP1, XIAP, BIRC2, BIRC3, BIRC7, BIRC5, ITGAM, FGA, FGB, FGG

Small molecules and drugs: LXA4, RvE1, PIP2, IP3, DAG, Ca2+, ROS

Outcomes and processes: apoptotic process, destruction of pathogens, site of dna damage

Map: Neutrophil apoptosis
Atlas of Inflammation Resolution.